MNXR134623: menth-8-en-2-ol:NAD+ oxidoreductase

Reaction: (1R,4S)-isodihydrocarvone (MNXM1159) = (1R,2S,4S)-neoisodihydrocarveol (MNXM4904)
Not balanced or not checked.
Compounds:
- (1R,4S)-isodihydrocarvone (MNXM1159; chebi:155), C10H16O, charge 0, SMILES C=C(C)[C@H]1CC[C@@H](C)C(=O)C1
- (1R,2S,4S)-neoisodihydrocarveol (MNXM4904; chebi:153), C10H18O, charge 0, SMILES C=C(C)[C@H]1CC[C@@H](C)[C@@H](O)C1
EC numbers: 1.1.1.296 (dihydrocarveol dehydrogenase)

The same reaction in each source database:
- ModelSEED rxn04245 (menth-8-en-2-ol:NAD+ oxidoreductase; (1R,2S,4S)- neoiso-dihydrocarveol dehydrogenase; R06379): (1R,2S,4S)- Neoiso-dihydrocarveol = 2 H+ + (1R,4S)-Iso-dihydrocarvone
